Reaction: sucrose:sucrose 1F-beta-D-fructosyltransferase
KEGG reaction R06135

Equation:
2 Sucrose <=> 1-Kestose + D-Glucose

Compounds:
- D-Glucose (C00031, C6H12O6)

Enzymes:
- sucrose:sucrose fructosyltransferase (EC 2.4.1.99)

Orthologs:
- sucrose:sucrose fructosyltransferase (SST, K21351)

Comment:
- Same as: R00015
